MNXR162902: reaction in the MetaNetX namespace

Reaction: Beta hydroxy dodecanoic acid + Rubredoxin oxidized + acyl carrier protein = Dodecanoyl-[acp] + Rubredoxin reduced + O2
Not balanced or not checked.
Compounds:
- Beta hydroxy dodecanoic acid (MNXM1092603; biggM:bhdodec)
- Rubredoxin oxidized (MNXM147609; biggM:rdxo)
- acyl carrier protein (named as in the source reaction)
- Dodecanoyl-[acp] (MNXM1092908; biggM:dodecacp)
- Rubredoxin reduced (MNXM147610; biggM:rdxr)
- O2 (MNXM735438; chebi:15379), O2, charge 0, SMILES O=O

The same reaction in each source database:
- BiGG TAM1: Acyl carrier protein + Rubredoxin oxidized + Beta hydroxy dodecanoic acid = O2 O2 + Rubredoxin reduced + Dodecanoyl-[acp]
